Uncharacterized protein YpfM (ypfM, b4606, UniProt A5A621)

Organism: Escherichia coli K-12 MG1655
General function: cytoplasm

Gene Ontology:
Function: cytoplasm